Curated chemical-gene interactions, Comparative Toxicogenomics Database
Organism: Mesocricetus auratus

The compound results in increased activity of protein:
- ODC1 (PMID 10221278)

Compound: methyl cellosolve (MeSH C005219)
